Ortholog: modulator protein MzrA
KEGG ortholog K25864
Symbol: mzrA

[Pathways]
- Two-component system (map02020)

[Genes in model organisms]
- Escherichia coli K-12 MG1655: mzrA

[Cross-references]
- COG: COG0322

[References]
- Gerken H and Misra R. MzrA-EnvZ interactions in the periplasm influence the EnvZ/OmpR two-component regulon. J Bacteriol 192:6271-8 (2010) PMID:20889743
- Gerken H et al. MzrA: a novel modulator of the EnvZ/OmpR two-component regulon. Mol Microbiol 72:1408-22 (2009) PMID:19432797
